phenylhydroquinone
Homo sapiens, Comparative Toxicogenomics Database, MeSH C066330

Interactions in context:
- CAT protein inhibits the reaction [[phenylhydroquinone co-treated with Copper] results in increased mutagenesis of HRAS gene] (PMID 10334203)
- CAT protein inhibits the reaction [[phenylhydroquinone co-treated with Copper] results in increased mutagenesis of TP53 gene] (PMID 10334203)
- bathocuproine inhibits the reaction [[phenylhydroquinone co-treated with Copper] results in increased mutagenesis of HRAS gene] (PMID 10334203)
- [phenylhydroquinone co-treated with Copper] results in increased mutagenesis of HRAS gene (PMID 10334203)
- bathocuproine inhibits the reaction [[phenylhydroquinone co-treated with Copper] results in increased mutagenesis of TP53 gene] (PMID 10334203)
- [phenylhydroquinone co-treated with Copper] results in increased mutagenesis of TP53 gene (PMID 10334203)

Effects on cell and tissue processes:
- phenylhydroquinone results in increased negative regulation of mitotic cell cycle, in HCT116 Cells (PMID 19420803)
- phenylhydroquinone results in increased positive regulation of apoptotic process, in HCT116 Cells (PMID 19420803)
